Luz25, Cytochrome P450 (MITE MITE0000409; uniprot UPI001F56E2E2, genpept MCK2216164.1)

P450 hydroxylase

Reaction 1: hydroxylation.  Luz25 is a P450 hydroxylase responsible for beta-hydroxylation at the N-Methylvaline residues of the luzopeptin scaffold
  COc1ccc2nc(C(=O)NC3COC(=O)C(C(C)C)N(C)C(=O)CN(C)C(=O)CNC(=O)C4CCCNN4C(=O)C(NC(=O)c4nc5ccc(OC)cc5cc4O)COC(=O)C(C(C)C)N(C)C(=O)CN(C)C(=O)CNC(=O)C4CCCNN4C3=O)c(O)cc2c1 => COc1ccc2nc(C(=O)NC3COC(=O)C(C(C)(C)O)N(C)C(=O)CN(C)C(=O)CNC(=O)C4CCCNN4C(=O)C(NC(=O)c4nc5ccc(OC)cc5cc4O)COC(=O)C(C(C)(C)O)N(C)C(=O)CN(C)C(=O)CNC(=O)C4CCCNN4C3=O)c(O)cc2c1 [intermediate]
  reaction SMARTS: [#6:1]1-[#6:83]-[#6:82]-[#7:81]-[#7:80]2-[#6:2]-1-[#6:3](=[#8:92])-[#7:4]-[#6:5]-[#6:6](=[#8:91])-[#7:7](-[#6:9]-[#6:10](=[#8:90])-[#7:11](-[#6:13](-[#6:17](=[#8:89])-[#8:18]-[#6:19]-[#6:20](-[#6:37](=[#8:88])-[#7:38]1-[#6:43](-[#6:44](=[#8:87])-[#7:45]-[#6:46]-[#6:47](=[#8:86])-[#7:48](-[#6:50]-[#6:51](=[#8:85])-[#7:52](-[#6:54](-[#6:58](=[#8:84])-[#8:59]-[#6:60]-[#6:61](-[#6:78]-2=[#8:79])-[#7:62]-[#6:63](=[#8:77])-[#6:64]2:[#6:75](-[#8:76]):[#6:74]:[#6:67]3:[#6:68]:[#6:69](:[#6:72]:[#6:73]:[#6:66]:3:[#7:65]:2)-[#8:70]-[#6:71])-[#6:55](-[#6:57])-[#6:56])-[#6:53])-[#6:49])-[#6:42]-[#6:41]-[#6:40]-[#7:39]-1)-[#7:21]-[#6:22](=[#8:36])-[#6:23]1:[#6:34](-[#8:35]):[#6:33]:[#6:26]2:[#6:27]:[#6:28](:[#6:31]:[#6:32]:[#6:25]:2:[#7:24]:1)-[#8:29]-[#6:30])-[#6:14](-[#6:16])-[#6:15])-[#6:12])-[#6:8]>>[#6:1]1-[#6:83]-[#6:82]-[#7:81]-[#7:80]2-[#6:2]-1-[#6:3](=[#8:92])-[#7:4]-[#6:5]-[#6:6](=[#8:91])-[#7:7](-[#6:9]-[#6:10](=[#8:90])-[#7:11](-[#6:13](-[#6:17](=[#8:89])-[#8:18]-[#6:19]-[#6:20](-[#6:37](=[#8:88])-[#7:38]1-[#6:43](-[#6:44](=[#8:87])-[#7:45]-[#6:46]-[#6:47](=[#8:86])-[#7:48](-[#6:50]-[#6:51](=[#8:85])-[#7:52](-[#6:54](-[#6:58](=[#8:84])-[#8:59]-[#6:60]-[#6:61](-[#6:78]-2=[#8:79])-[#7:62]-[#6:63](=[#8:77])-[#6:64]2:[#6:75](-[#8:76]):[#6:74]:[#6:67]3:[#6:68]:[#6:69](:[#6:72]:[#6:73]:[#6:66]:3:[#7:65]:2)-[#8:70]-[#6:71])-[#6:55](-[#8])(-[#6:57])-[#6:56])-[#6:53])-[#6:49])-[#6:42]-[#6:41]-[#6:40]-[#7:39]-1)-[#7:21]-[#6:22](=[#8:36])-[#6:23]1:[#6:34](-[#8:35]):[#6:33]:[#6:26]2:[#6:27]:[#6:28](:[#6:31]:[#6:32]:[#6:25]:2:[#7:24]:1)-[#8:29]-[#6:30])-[#6:14](-[#8])(-[#6:16])-[#6:15])-[#6:12])-[#6:8]
  evidence: Knock-out studies; doi:10.1002/anie.202105312

References: doi:10.1002/anie.202105312